L-rhamnose isomerase (EC 5.3.1.14): catalytic mechanism

This enzyme interconverts L-rhamnose and L-rhamnulose. In some species, including Escherichia coli, this is the first step in rhamnose catabolism. The enzyme contains two divalent metal ions located at different metal-binding sites within the active site. The enzyme binds the closed ring form of the substrate and catalyses ring opening to generate a form of open-chain conformation that is coordinated to one of the metal sites.
Reference protein: L-rhamnose isomerase, rhaA (P32170) of Escherichia coli (strain K12)
Reaction: L-rhamnopyranose (CHEBI:62346) => L-rhamnulose (CHEBI:17897)

Catalytic residues:
- Glu226 (Glu234 in PDB 1de6 chain A, CATH 3.20.20.150): metal ligand
- His262 (His270 in PDB 1de6 chain A, CATH 3.20.20.150): activator, metal ligand
- Asp294 (Asp302 in PDB 1de6 chain A, CATH 3.20.20.150): metal ligand
- Lys228 (Lys236 in PDB 1de6 chain A, CATH 3.20.20.150): activator
- His286 (His294 in PDB 1de6 chain A, CATH 3.20.20.150): metal ligand
- Asp296 (Asp304 in PDB 1de6 chain A, CATH 3.20.20.150): metal ligand, proton acceptor, proton donor
- Asp259 (Asp267 in PDB 1de6 chain A, CATH 3.20.20.150): metal ligand
- Asp326 (Asp334 in PDB 1de6 chain A, CATH 3.20.20.150): metal ligand, proton acceptor, proton donor
- Trp185 (Trp193 in PDB 1de6 chain A, CATH 3.20.20.150): activator

Mechanism proposal 1 (rating 3 of 3): Isomerization proceeds via a hydride-shift mechanism. In this mechanism, Asp334 acts as an acid-base catalyst in ring opening, helping to transfer a proton from O2 to O5. After the ring has been opened, the catalytic water molecule (W4) mediates the transfer of a proton from O1 to O2, and a hydride (H1A), shielded by Trp193 from solvent access, attacks C2, producing an aldose with a hydroxyl group (O2) .
Step 1. Asp334 acts as a base via a water molecule to deprotonate O2 this causes the ring to open.
Step 2. The proton is transferred to O5.
Step 3. Asp304 deprotonates O2 via another water molecule. This causes a hydride shift from C2 to C1.
Step 4. The proton is transferred to O1.
Chemical components: overall product formed, hydride transfer, decyclisation, overall reactant used, proton transfer
References: Structure ofl-rhamnose isomerase in complex withl-rhamnopyranose demonstrates the sugar-ring opening mechanism and the role of a substrate sub-binding site (PMID:23772372); The Structures of l-Rhamnose Isomerase from Pseudomonas stutzeri in Complexes with l-Rhamnose and d-Allose Provide Insights into Broad Substrate Specificity (PMID:17141803); The Structure of Rhamnose Isomerase from Escherichia coli and its Relation with Xylose Isomerase Illustrates a Change Between Inter and Intra-subunit Complementation During Evolution (PMID:10891278); Catalytic reaction mechanism of Pseudomonas stutzeri l-rhamnose isomerase deduced from X-ray structures (PMID:20088877); Structure-based studies on the metal binding of two-metal-dependent sugar isomerases (PMID:24925069)

Mechanism proposal 2 (rating 1 of 3): The ene-diol mechanism. In this mechanism two bases transfer a proton from O2 to O1 (thought to be water), and a proton from C1 to C2 (no base identified as yet), respectively, producing ketose from aldose. During the reaction, the ene-diol intermediate is stabilized by the metal ion(s).
Step 1. Asp334 acts as a base via a water molecule to deprotonate O2 this causes the ring to open.
Step 2. The proton is transferred to O5.
Step 3. The C2 proton is abstracted and an enolate is formed.
Step 4. A proton is transferred from O2 to O1 via a water molecule and the enolate collapses into the product.
Chemical components: overall product formed, assisted keto-enol tautomerisation, decyclisation, overall reactant used, proton transfer
References: Locating active-site hydrogen atoms in D-xylose isomerase: Time-of-flight neutron diffraction (PMID:16707576); Hydrogen Location in Stages of an Enzyme-Catalyzed Reaction: Time-of-Flight Neutron Structure ofd-Xylose Isomerase with Boundd-Xylulose†‡ (PMID:18578508); Catalytic reaction mechanism of Pseudomonas stutzeri l-rhamnose isomerase deduced from X-ray structures (PMID:20088877); X-ray analysis of D-xylose isomerase at 1.9 A: native enzyme in complex with substrate and with a mechanism-designed inactivator. (PMID:2734296)
